Reaction: Phosphatidylinositol-3,4,5-trisphosphate + ADP = 1-Phosphatidyl-D-myo-inositol 4,5-bisphosphate + H(+) + ATP
Mass and charge balanced.
Compounds:
- Phosphatidylinositol-3,4,5-trisphosphate (MNXM1105915; keggC:C05981), C11H20O22P4*2, charge 0, SMILES [*]C(=O)OC[C@H](COP(=O)(O)O[C@H]1[C@H](O)[C@@H](OP(=O)(O)O)[C@H](OP(=O)(O)O)[C@@H](OP(=O)(O)O)[C@H]1O)OC([*])=O
- ADP (MNXM40333; chebi:456216), C10H12N5O10P2, charge -3, SMILES NC1=NC=NC2=C1N=CN2[C@@H]1O[C@H](COP(=O)([O-])OP(=O)([O-])[O-])[C@@H](O)[C@H]1O
- 1-Phosphatidyl-D-myo-inositol 4,5-bisphosphate (MNXM1106037; keggC:C04637), C11H19O19P3*2, charge 0, SMILES [*]C(=O)OC[C@H](COP(=O)(O)O[C@@H]1[C@H](O)[C@H](O)[C@@H](OP(=O)(O)O)[C@H](OP(=O)(O)O)[C@H]1O)OC([*])=O
- H(+) (MNXM1; mnx:PROTON), H, charge 1, SMILES [H+]
- ATP (MNXM3; chebi:30616), C10H12N5O13P3, charge -4, SMILES NC1=NC=NC2=C1N=CN2[C@@H]1O[C@H](COP(=O)([O-])OP(=O)([O-])OP(=O)([O-])[O-])[C@@H](O)[C@H]1O

The same reaction in each source database:
- KEGG: ATP + 1-Phosphatidyl-D-myo-inositol 4,5-bisphosphate <=> ADP + Phosphatidylinositol-3,4,5-trisphosphate

Names: ATP:1-phosphatidyl-1D-myo-inositol-4,5-bisphosphate 3-phosphotransferase; phosphatidylinositol-4,5-bisphosphate 3-kinase
EC numbers: 2.7.1.153 (phosphatidylinositol-4,5-bisphosphate 3-kinase)
Source identifiers: KEGG R04545
MetaNetX MNXR189805
